Regulator: CAMTA1
Type: protein
Organism: Homo sapiens
Identifier: Q9Y6Y1
Protein name: Calmodulin-binding transcription activator 1

Targets:
CAMTA1 up-regulates Differentiation (phenotype) (indirect). PMID 21385898
CAMTA1 down-regulates Proliferation (phenotype) (indirect). PMID 21385898
CAMTA1 increases the expression of NPPA by transcriptional regulation. PMID 21857646